MNXR206865: reaction in the MetaNetX namespace

Reaction: 2-Sulfamoylacetylphenol (MNXM1560744) [side 1] = 2-Sulfamoylacetylphenol (MNXM1560744) [side 2]
Mass and charge balanced. Transport between compartments.

The same reaction in each source database:
- VMH SMAPte: 2-Sulfamoylacetylphenol [cytosol] => 2-Sulfamoylacetylphenol [extracellular]
- VMH SMAPtepp: 2-Sulfamoylacetylphenol [cytosol] => 2-Sulfamoylacetylphenol [periplasm]
- VMH SMAPtex: 2-Sulfamoylacetylphenol [extracellular] => 2-Sulfamoylacetylphenol [periplasm]
